Pathway figure: Nicotinamide mononucleotide (NMN) as an anti-aging health product – Promises and safety concerns
Paper: Nicotinamide mononucleotide (NMN) as an anti-aging health product – Promises and safety concerns. Harshani Nadeeshani, et al. J Adv Res. 2022 Mar;37:267-278. PMC9039735, F3
Possible Homo sapiens genes, matched automatically to the figure's text: NAMPT, NRK, PARP1, PARP4, PARP2, CD38, NMNAT1, NMNAT3, NMNAT2, NAPRT

Caption: NAD+ biosynthesis pathways in which NMN involves. Biosynthetic pathways of NAD+ in mammalian cells in which NMN involves are Preiss–Handler and salvage pathways, and the salvage pathway is the major source of NAD+. NAMPT-nicotinamide phosphoribosyltransferase; ATP-adenosine triphosphate; ADP-adenosine diphosphate; NMNAT-nicotinamide mononucleotide adenylyltransferase; NRK-nicotinamide riboside kinases; NAPRT-nicotinate phosphoribosyltransferase; NADS-nicotinamide adenine dinucleotide synthetases.
